MNXR181083: alcohol dehydrogenase [NAD(P)+]

Reaction: NADH + H(+) + (3Z)-hexenal = (E)-hex-2-en-1-ol + NAD(+)
Mass and charge balanced.
Compounds:
- NADH (MNXM10; chebi:57945), C21H27N7O14P2, charge -2, SMILES NC(=O)C1=CN([C@@H]2O[C@H](COP(=O)([O-])OP(=O)([O-])OC[C@H]3O[C@@H](N4C=NC5=C4N=CN=C5N)[C@H](O)[C@@H]3O)[C@@H](O)[C@H]2O)C=CC1
- H(+) (MNXM1; mnx:PROTON), H, charge 1, SMILES [H+]
- (3Z)-hexenal (MNXM734892; chebi:23292), C6H10O, charge 0, SMILES CC/C=C\CC=O
- (E)-hex-2-en-1-ol (MNXM1107750; chebi:141205), C6H12O, charge 0, SMILES CCC/C=C/CO
- NAD(+) (MNXM8; chebi:57540), C21H26N7O14P2, charge -1, SMILES NC(=O)C1=CC=C[N+]([C@@H]2O[C@H](COP(=O)([O-])OP(=O)([O-])OC[C@H]3O[C@@H](N4C=NC5=C4N=CN=C5N)[C@H](O)[C@@H]3O)[C@@H](O)[C@H]2O)=C1
EC numbers: 1.1.1.71 (alcohol dehydrogenase [NAD(P)(+)])

The same reaction in each source database:
- ModelSEED rxn35747 (alcohol dehydrogenase [NAD(P)+]; ALCOHOL-DEHYDROGENASE-NADP+-RXN.c.metaexp.CIS-3-HEXENAL_NAD_NADH_TRANS-2-HEXENOL; alcohol dehydrogenase [NAD(P)]; alcohol:NAD(P)+ oxidoreductase; aldehyde reductase (NADPH/NADH); retinal reductase): NAD + trans-2-hexenol = NADH + H+ + 3-Hexenal
